Regulon: NtrC regulon
Organism: Roseovarius sp. 217
Source: RegPrecise 3
Regulator type: Transcription factor
Regulation mode: activator (repressor)
Size: 18 genes in 5 operons
Method: comparative genomics reconstruction; positions are relative to the first gene's start codon
Biological process: Nitrogen assimilation
Effector: Phosphorylated NtrB, signal histidine kinase
Regulator family: Fis
Regulator locus tag: ROS217_20457
Regulog: NtrC - Rhodobacterales

Regulated operons:
- ureD-ureA-ureB-ureC-ureE-ureF-ureG. Site: TGCGCTAAAAATAGGCA at -120 (score 3.9). Genes: ureD (ROS217_05379): Urease accessory protein, UreD; ureA (ROS217_05374): Urease, gamma subunit (EC 3.5.1.5); ureB (ROS217_05364): Urease, beta subunit (EC 3.5.1.5); ureC (ROS217_05359): Urease, alpha subunit (EC 3.5.1.5); ureE (ROS217_05354): Urease accessory protein, UreE; ureF (ROS217_05349): Urease accessory protein, UreF; ureG (ROS217_05344): Urease accessory protein, UreG.
- glnB-glnA. Site: CGCCCATTATTTAGGCA at -128 (score 4.8). Genes: glnB (ROS217_18110): Nitrogen regulatory protein P-II; glnA (ROS217_18105): Glutamine synthetase type I (EC 6.3.1.2).
- nifR3-ntrB-ntrC-ntrY-ntrX. Sites: CGCCTAAAAATTAGGCG at -113 (score 5); TGCACAAGGATTAGGCA at -21 (score 4.8). Genes: nifR3 (ROS217_20467): Predicted oxidoreductase, FAD binding; ntrB (ROS217_20462): Nitrogen regulation protein NR(II) (EC 2.7.3.-); ntrC (ROS217_20457): Nitrogen regulation protein NR(I), Fis family; ntrY (ROS217_20452): Nitrogen regulation protein NtrY, sensor kinase (EC 2.7.3.-); ntrX (ROS217_20447): Nitrogen assimilation transcriptional regulator NtrX, Fis family.
- glnK-amtB. Sites: TGCATAAATTTTAGGCT at -162 (score 4.7); TGCACATATTTTGAGCA at -133 (score 4.8). Genes: glnK (ROS217_04115): Nitrogen regulatory protein P-II; amtB (ROS217_04110): Ammonium transporter.
- nasT-nrtA2. Site: CGCCCATTTTATGGGCA at -111 (score 4.5). Genes: nasT (ROS217_14776): Nitrogen assimilation attenuator protein NasT; nrtA2 (ROS217_14781): Nitrate ABC transporter, substrate-binding component.
